Curated chemical-gene interactions, Comparative Toxicogenomics Database
Organism: organism not stated

Interactions in context:
- the compound binds to and results in decreased activity of ADRA1A protein (PMID 20126606, 7913781)
- the compound binds to and results in decreased activity of ADRA1B protein (PMID 20126606, 7913781)
- the compound binds to and results in decreased activity of ADRA1D protein (PMID 20126606)

Compound: Terazosin (MeSH C041226)
